Caption: Pathway for CoA biosynthesis and the addition of the prosthetic group to ACP. Active uptake of pantothenate by a sodium-dependent permease (the panF gene product) is an alternate route to intracellular pantothenate, which is then either used for CoA biosynthesis or exported from the cells by a separate transport system. Pantothenate kinase (the coaA gene product) is the first, and most highly regulated, step in CoA biosynthesis and is regulated by feedback inhibition by CoA and its thioesters. Cysteine is then added to 4′-phosphopanthenate to generate 4′-phosphopantothenoylcysteine, which is then decarboxylated to yield 4′-phosphopantetheine. Both reactions are catalyzed by the bifunctional enzyme, phosphopantothenoylcysteine synthetase/phosphopantothenoylcyteine decarboxylase (the coaBC gene product). 4′-Phosphopantetheine adenylyltransferase (the coaD gene product) is a secondary regulatory point and is responsible for the formation of dephospho-CoA, which is then phosphorylated on the 3′-hydroxyl group to yield CoA by the dephospho-CoA kinase (the coaE gene product). CoA is then used as the 4′-phosphopantetheine donor in the synthesis of ACP from apo-ACP catalyzed by ACP synthase (the acpS gene product). The 4′-phosphopantetheine prosthetic group of ACP undergoes rapid metabolic turnover mediated by the ACP phosphodiesterase (the acpH gene product), generating apo-ACP and 4′-phosphopantetheine. The direct degradation of CoA to 4′-phosphopantetheine occurs during abrupt metabolic transitions. 4′-Phosphopantetheine is either reused for CoA synthesis or excreted from the cell. 4′-Phosphopantetheine accumulates in the growth medium since E. coli does not have an uptake system for this intermediate.
Paper: Biosynthesis of Pantothenic Acid and Coenzyme A. ROBERTA LEONARDI, et al. EcoSal Plus. ;2(2):10.1128/ecosalplus.3.6.3.4. PMC4950986, F2
Pathway figure: Pathway for CoA biosynthesis and the addition of the prosthetic group to ACP
